Putative type II secretion system protein M (gspM, b3334, UniProt P36678)

Organism: Escherichia coli K-12 MG1655
General function: protein transport
Specific function: Involved in a type II secretion system (T2SS, formerly general secretion pathway, GSP) for the export of proteins.

Pathways
Operon: General Secretory pathway (PW000992)

Gene Ontology
Function: extracellular region; extracellular transport; integral component of membrane; plasma membrane; protein transport